Pathway: L-methionine biosynthesis via salvage pathway
Organism: Nostoc sp. (strain PCC 7120 / SAG 25.82 / UTEX 2576)

Class: Amino-acid biosynthesis

Sub-pathway: L-methionine from S-methyl-5-thio-alpha-D-ribose 1-phosphate
Step 1 of 6: Methylthioribose-1-phosphate isomerase, gene mtnA (all3566), UniProt Q8YR82, EC 5.3.1.23
  5-(methylsulfanyl)-alpha-D-ribose 1-phosphate = 5-(methylsulfanyl)-D-ribulose 1-phosphate [RHEA:19989]
  Evidence for the pathway: by sequence model
Step 5 of 6: Acireductone dioxygenase, gene mtnD (all2724), UniProt Q8YTJ3, EC 1.13.11.54, 1.13.11.53
  1,2-dihydroxy-5-(methylsulfanyl)pent-1-en-3-one + O2 = 3-(methylsulfanyl)propanoate + CO + formate + 2 H(+) [RHEA:14161]
  1,2-dihydroxy-5-(methylsulfanyl)pent-1-en-3-one + O2 = 4-methylsulfanyl-2-oxobutanoate + formate + 2 H(+) [RHEA:24504]
  Cofactors: Fe(2+), Ni(2+)
  Function: Catalyzes 2 different reactions between oxygen and the acireductone 1,2-dihydroxy-3-keto-5-methylthiopentene (DHK-MTPene) depending upon the metal bound in the active site. Fe-containing acireductone dioxygenase (Fe-ARD) produces formate and 2-keto-4-methylthiobutyrate (KMTB), the alpha-ketoacid precursor of methionine in the methionine recycle pathway. Ni-containing acireductone dioxygenase (Ni-ARD) produces methylthiopropionate, carbon monoxide and formate, and does not lie on the methionine recycle pathway.
  Evidence for the pathway: by sequence model
